A lipid-related gene of Homo sapiens (LIPID MAPS Proteome Database).

EC Number: 4.1.1.94
Catalytic Activity: (S)-ethylmalonyl-CoA = butanoyl-CoA + CO(2).
Catalytic Activity: (S)-methylmalonyl-CoA = propanoyl-CoA + CO(2).
Function: Decarboxylases ethylmalonyl-CoA decarboxylase, a potentially toxic metabolite, to form butyryl-CoA, suggesting it might be involved in metabolite proofreading. Also has methylmalonyl-CoA decarboxylase activity at lower level.
Similarity: Belongs to the enoyl-CoA hydratase/isomerase family.
Subcellular Location: Cytoplasm, cytosol .
KEGG pathways: Propanoate metabolism
GO function: carboxy-lyase activity (ISS); methylmalonyl-CoA decarboxylase activity (IEA)
GO component: cytosol (ISS); extracellular vesicular exosome (IDA)
Domains: ClpP/crotonase-like domain; Crotonase_core_superfam; Enoyl-CoA hydratase/isomerase, conserved site

The entry described above is ECHDC1, ethylmalonyl-CoA decarboxylase 1 (Homo sapiens).